Metabolic model representing the direct and indirect pathways of hepatic glycogen synthesis
Limitations to Starch Utilization in Barramundi (Lates calcarifer) as Revealed by NMR-Based Metabolomics. Mariana Palma, et al. Front Physiol. 2020;11:205. PMC7098972, FIGURE 1

Metabolic model representing the direct and indirect pathways of hepatic glycogen synthesis. Indirect pathway sources include gluconeogenic precursors that are metabolized via the anaplerotic pathways of Krebs cycle (i.e., pyruvate and gluconeogenic amino acids) as well as glycerol from lipolysis. Indirect pathway sources also formally include pyruvate derived from glucose, as indicated by the dashed line. The metabolic pathway sites for 2H-enrichment from 2H2O of glycogen position 5 (2H5; in orange), namely enolase and triose phosphate isomerase, and position 6S (2H6S; in green), namely fumarase in the Krebs cycle are indicated. The remaining is either preexisting, cycled or from direct pathway (in blue). Several metabolic intermediates were omitted for clarity. G-6-P, glucose-6-phosphate; Gly-3-P, glyceraldehyde-3-phosphate; DHAP, dihydroxyacetone phosphate; OA, oxaloacetate; PEP, phosphoenolpyruvate; AA, amino acids.
